One subsystem of Canto-Encalada2022-FBA of simultaneous degradation of ammonia and pollutants (BioModels BIOMD0000001061), a genome-scale metabolic model of Nitrosomonas europaea: 289 reactions and 117 genes (part 3 of 3).
The model assigns no subsystems; reactions are grouped by the KEGG pathway of their KEGG reaction, so a group may be only a fragment of its pathway.

- ATP [cytosol] + H2O [cytosol] + Sulfoacetate [periplasm] → ADP [cytosol] + H+ [cytosol] + Phosphate [cytosol] + Sulfoacetate [cytosol]. Sulfoacetate transport via ABC system (periplasm), encoded by ALW85_RS07605 and ALW85_RS06210.
- Sulfite [extracellular space] ⇌ Sulfite [periplasm]. Sulfite transport via diffusion (extracellular to periplasm), encoded by ALW85_RS13290 or ALW85_RS05345.
- Isethionic acid [extracellular space] ⇌ Isethionic acid [periplasm]. Isethionate transport via diffusion (extracellular to periplasm), encoded by ALW85_RS13290 or ALW85_RS05345.
- ATP [cytosol] + H2O [cytosol] + Isethionic acid [periplasm] → ADP [cytosol] + H+ [cytosol] + Phosphate [cytosol] + Isethionic acid [cytosol]. Isethionate transport via ABC system (periplasm), encoded by ALW85_RS07605 and ALW85_RS06210.
- Methanesulfonate [extracellular space] ⇌ Methanesulfonate [periplasm]. Methanesulfonate transport via diffusion (extracellular to periplasm), encoded by ALW85_RS13290 or ALW85_RS05345.
- ATP [cytosol] + H2O [cytosol] + Methanesulfonate [periplasm] → ADP [cytosol] + H+ [cytosol] + Phosphate [cytosol] + Methanesulfonate [cytosol]. Methanesulfonate transport via ABC system (periplasm), encoded by ALW85_RS06210 and ALW85_RS07605.
- N-Acetyl-D-glucosamine(anhydrous)N-Acetylmuramyl-tripeptide [periplasm] + H+ [periplasm] → H+ [cytosol] + N-Acetyl-D-glucosamine(anhydrous)N-Acetylmuramyl-tripeptide [cytosol]. GlcNAc-anhMurNAc tripeptide transport in via proton symport (periplasm), encoded by ALW85_RS11445.
- N-Acetyl-D-glucosamine(anhydrous)N-Acetylmuramyl-tetrapeptide [periplasm] + H+ [periplasm] → H+ [cytosol] + N-Acetyl-D-glucosamine(anhydrous)N-Acetylmuramyl-tetrapeptide [cytosol]. GlcNAc-anhMurNAc tetrapeptide transport in via proton symport (periplasm), encoded by ALW85_RS11445.
- N-Acetyl-D-glucosamine(anhydrous)N-Acetylmuramic acid [periplasm] + H+ [periplasm] → H+ [cytosol] + N-Acetyl-D-glucosamine(anhydrous)N-Acetylmuramic acid [cytosol]. GlcNAc-anhMurNAc transport in via proton symport (periplasm), encoded by ALW85_RS11445.
- H+ [periplasm] + Shikimate [periplasm] → H+ [cytosol] + Shikimate [cytosol]. Shikimate transport in via proton symport (periplasm), encoded by ALW85_RS00550.
- ATP [cytosol] + CoA [cytosol] + H+ [periplasm] + Octanoate (n-C8:0) [periplasm] → AMP [cytosol] + H+ [cytosol] + Diphosphate [cytosol] + Octanoyl-CoA (n-C8:0CoA) [cytosol]. Fatty-acid-CoA ligase (octanoate transport via vectoral Co-A coupling), encoded by ALW85_RS12250 or ALW85_RS08650.
- Molybdate [extracellular space] ⇌ Molybdate [periplasm]. Molybdate transport via diffusion (extracellular to periplasm), encoded by ALW85_RS13290 or ALW85_RS05345.
- ATP [cytosol] + H2O [cytosol] + Molybdate [periplasm] → ADP [cytosol] + H+ [cytosol] + Molybdate [cytosol] + Phosphate [cytosol]. Molybdate transport via ABC system (periplasm) (EC 3.6.3.29), encoded by ALW85_RS03035 and ALW85_RS03045 and ALW85_RS03040 and ALW85_RS03065.
- 2 H+ [periplasm] + L-Malate [periplasm] → 2 H+ [cytosol] + L-Malate [cytosol]. Malate transport via proton symport (2 H) (periplasm), encoded by ALW85_RS11180.
- ATP [cytosol] + H2O [cytosol] + Ornithine [periplasm] → ADP [cytosol] + H+ [cytosol] + Ornithine [cytosol] + Phosphate [cytosol]. Ornithine transport via ABC system (periplasm) (EC 3.6.3.21), encoded by ALW85_RS05095.
- L-Proline [periplasm] + Sodium [periplasm] → Sodium [cytosol] + L-Proline [cytosol]. Na+/Proline-L symporter (periplasm), no gene assigned.
- ATP [cytosol] + H2O [cytosol] + Adenosylcobalamin [periplasm] → Adenosylcobalamin [cytosol] + ADP [cytosol] + H+ [cytosol] + Phosphate [cytosol]. Adenosylcobalamin transport via ABC system (periplasm), encoded by ALW85_RS05495.
- D-Alanine [extracellular space] ⇌ D-Alanine [periplasm]. D-Alanine transport via diffusion (extracellular to periplasm), no gene assigned.
- D-Alanine [periplasm] + H+ [periplasm] → D-Alanine [cytosol] + H+ [cytosol]. D-alanine transport in via proton symport (periplasm), no gene assigned.
- ATP [cytosol] + CoA [cytosol] + H+ [periplasm] + Decanoate (n-C10:0) [periplasm] → AMP [cytosol] + H+ [cytosol] + Diphosphate [cytosol] + Decanoyl-CoA (n-C10:0CoA) [cytosol]. Fatty-acid-CoA ligase (decanoate transport via vectoral Co-A coupling), encoded by ALW85_RS12250 or ALW85_RS08650.
- ATP [cytosol] + H2O [cytosol] + D-Ribose [periplasm] → ADP [cytosol] + H+ [cytosol] + Phosphate [cytosol] + D-Ribose [cytosol]. D-ribose transport via ABC system (periplasm) (EC 3.6.3.17), encoded by ALW85_RS07605 or ALW85_RS05095 or ALW85_RS04330.
- ATP [cytosol] + CoA [cytosol] + H+ [periplasm] + Dodecanoate (n-C12:0) [periplasm] → AMP [cytosol] + H+ [cytosol] + Diphosphate [cytosol] + Dodecanoyl-CoA (n-C12:0CoA) [cytosol]. Fatty-acid-CoA ligase (dodecanoate transport via vectoral Co-A coupling), encoded by ALW85_RS08650 or ALW85_RS12250.
- ATP [cytosol] + CoA [cytosol] + H+ [periplasm] + Tetradecanoate (n-C14:0) [periplasm] → AMP [cytosol] + H+ [cytosol] + Diphosphate [cytosol] + Tetradecanoyl-CoA (n-C14:0CoA) [cytosol]. Fatty-acid-CoA ligase (tetradecanoate transport via vectoral Co-A coupling), encoded by ALW85_RS08650 or ALW85_RS12250.
- Fe3+ [extracellular space] ⇌ Fe3+ [periplasm]. Iron (III) transport via diffusion (extracellular to periplasm), encoded by ALW85_RS13290 or ALW85_RS05345.
- ATP [cytosol] + H2O [cytosol] + Fe3+ [periplasm] → ADP [cytosol] + H+ [cytosol] + Phosphate [cytosol] + Fe3+ [cytosol]. Iron (III) transport via ABC system (periplasm to cytoplasm) (EC 3.6.3.30), encoded by ALW85_RS05365 and ALW85_RS05370 and ALW85_RS03035.
- Magnesium [extracellular space] ⇌ Magnesium [periplasm]. Magnesium (Mg+2) transport via diffusion (extracellular to periplasm), encoded by ALW85_RS13290 or ALW85_RS05345.
- ATP [cytosol] + H2O [cytosol] + Magnesium [periplasm] → ADP [cytosol] + H+ [cytosol] + Magnesium [cytosol] + Phosphate [cytosol]. Magnesium (Mg+2) ABC transporter (ubtake, periplasm) (EC 3.6.3.2), encoded by ALW85_RS03245.
- 2 H+ [cytosol] + Magnesium [periplasm] ⇌ Magnesium [cytosol] + 2 H+ [periplasm]. Magnesium (Mg+2) transport in/out via proton antiport (periplasm), no gene assigned.
- Magnesium [periplasm] → Magnesium [cytosol]. Magnesium (+2) transport in via diffusion, encoded by ALW85_RS08525.
- Zinc [extracellular space] ⇌ Zinc [periplasm]. Zinc (Zn+2) transport via diffusion (extracellular to periplasm), encoded by ALW85_RS13290 or ALW85_RS05345.
- ATP [cytosol] + H2O [cytosol] + Zinc [periplasm] → ADP [cytosol] + H+ [cytosol] + Phosphate [cytosol] + Zinc [cytosol]. Zinc (Zn+2) transport via ABC system (periplasm) (EC 3.6.3.5), encoded by ALW85_RS03840.
- Zinc [cytosol] + H+ [periplasm] → H+ [cytosol] + Zinc [periplasm]. Zinc (Zn+2) transport out via proton antiport (periplasm), encoded by ALW85_RS04350.
- Zinc [periplasm] → Zinc [cytosol]. Zinc transport in via permease (no H+), no gene assigned.
- ATP [cytosol] + H2O [cytosol] + Zinc [cytosol] → ADP [cytosol] + H+ [cytosol] + Phosphate [cytosol] + Zinc [periplasm]. Zinc (Zn+2) ABC transporter, efflux (periplasm) (EC 3.6.3.5), encoded by ALW85_RS06320.
- ATP [cytosol] + H2O [cytosol] + L-Glutamate [periplasm] → ADP [cytosol] + L-Glutamate [cytosol] + H+ [cytosol] + Phosphate [cytosol]. L-glutamate transport via ABC system (periplasm) (EC 3.6.3.21), encoded by ALW85_RS09885.
- H+ [periplasm] + L-Glutamate [periplasm] ⇌ L-Glutamate [cytosol] + H+ [cytosol]. L-glutamate transport via proton symport, reversible (periplasm), encoded by ALW85_RS11180.
- L-Glutamate [periplasm] + Sodium [periplasm] → Sodium [cytosol] + L-Glutamate [cytosol]. Na+/glutamate symport (periplasm), no gene assigned.
- Glycolate [periplasm] + Sodium [periplasm] → Sodium [cytosol] + Glycolate [cytosol]. Glycolate transport via sodium symport (periplasm), no gene assigned.
- H+ [periplasm] + Glycolate [periplasm] ⇌ H+ [cytosol] + Glycolate [cytosol]. Glycolate transport via proton symport, reversible (periplasm), no gene assigned.
- H2O [periplasm] ⇌ H2O [cytosol]. H2O transport via diffusion (periplasm), no gene assigned.
- ATP [cytosol] + H2O [cytosol] + L-Histidine [periplasm] → ADP [cytosol] + H+ [cytosol] + L-Histidine [cytosol] + Phosphate [cytosol]. L-histidine transport via ABC system (periplasm) (EC 3.6.3.21), encoded by (ALW85_RS12400 and ALW85_RS09410) or ALW85_RS11725.
- Co2+ [extracellular space] ⇌ Co2+ [periplasm]. Cobalt (Co+2) transport via diffusion (extracellular to periplasm), encoded by ALW85_RS13290 or ALW85_RS05345.
- Co2+ [periplasm] → Co2+ [cytosol]. Cobalt transport in via permease (no H+), no gene assigned.
- Co2+ [cytosol] + H+ [periplasm] → H+ [cytosol] + Co2+ [periplasm]. Cobalt (Co+2) transport out via proton antiport (periplasm), encoded by ALW85_RS04350.
- ATP [cytosol] + Co2+ [cytosol] + H2O [cytosol] → ADP [cytosol] + H+ [cytosol] + Phosphate [cytosol] + Co2+ [periplasm]. Cobalt (Co+2) ABC transporter (periplasm), encoded by ALW85_RS06320.
- Phosphoenolpyruvate [cytosol] + D-Glucose [periplasm] → Pyruvate [cytosol] + D-Glucose 6-phosphate [cytosol]. D-glucose transport via PEP:Pyr PTS (periplasm), encoded by ALW85_RS11935.
- Ethanol [extracellular space] ⇌ Ethanol [periplasm]. Ethanol transport via diffusion (extracellular to periplasm), encoded by ALW85_RS13290 or ALW85_RS05345.
- ATP [cytosol] + H2O [cytosol] + D-Galactose [periplasm] → ADP [cytosol] + D-Galactose [cytosol] + H+ [cytosol] + Phosphate [cytosol]. D-galactose transport via ABC system (periplasm) (EC 3.6.3.17), encoded by ALW85_RS07580.
- Phosphoenolpyruvate [cytosol] + D-Mannose [periplasm] → D-Mannose 6-phosphate [cytosol] + Pyruvate [cytosol]. D-mannose transport via PEP:Pyr PTS (periplasm), encoded by ALW85_RS11400 and ALW85_RS11405.
- Copper [extracellular space] ⇌ Copper [periplasm]. Copper (Cu+2) transport via diffusion (extracellular to periplasm), encoded by ALW85_RS13290 or ALW85_RS05345.
- Copper [periplasm] → Copper [cytosol]. Copper transport in via permease (no H+), no gene assigned.
- ATP [cytosol] + Copper [cytosol] + H2O [cytosol] → ADP [cytosol] + H+ [cytosol] + Phosphate [cytosol] + Copper [periplasm]. Copper (Cu+2) ABC transporter (periplasm) (EC 3.6.3.4), encoded by ALW85_RS06320.
- Chloride [extracellular space] ⇌ Chloride [periplasm]. Chloride (Cl-1) transport via diffusion (extracellular to periplasm), encoded by ALW85_RS13290 or ALW85_RS05345.
- H+ [cytosol] + 2 Chloride [periplasm] → 2 Chloride [cytosol] + H+ [periplasm]. Chloride transport out via proton antiport (2:1) (periplasm), no gene assigned.
- ATP [cytosol] + H2O [cytosol] + Cadmium [cytosol] → ADP [cytosol] + H+ [cytosol] + Phosphate [cytosol] + Cadmium [periplasm]. Cadmium (Cd+2) ABC transporter (periplasm) (EC 3.6.3.3, 3.6.3.46), encoded by ALW85_RS06320.
- ATP [cytosol] + H2O [cytosol] + D-Glucose [periplasm] → ADP [cytosol] + D-Glucose [cytosol] + H+ [cytosol] + Phosphate [cytosol]. D-glucose transport via ABC system (periplasm) (EC 3.6.3.17), encoded by ALW85_RS07580.
- Manganese [extracellular space] ⇌ Manganese [periplasm]. Manganese (Mn+2) transport via diffusion (extracellular to periplasm), encoded by ALW85_RS13290 or ALW85_RS05345.
- H+ [periplasm] + Manganese [periplasm] → H+ [cytosol] + Manganese [cytosol]. Manganese (Mn+2) transport in via proton symport (periplasm), encoded by ALW85_RS03035.
- Manganese [cytosol] + H+ [periplasm] → H+ [cytosol] + Manganese [periplasm]. Manganese (Mn+2) transport out via proton antiport (periplasm), encoded by ALW85_RS04350.
- Manganese [periplasm] → Manganese [cytosol]. Manganese transport in via permease (no H+), no gene assigned.
- Nitrate [extracellular space] ⇌ Nitrate [periplasm]. Nitrate transport via diffusion (extracellular to periplasm), encoded by ALW85_RS13290 or ALW85_RS05345.
- Formate [extracellular space] ⇌ Formate [periplasm]. Formate transport via diffusion (extracellular to periplasm), encoded by ALW85_RS13290 or ALW85_RS05345.
- H+ [periplasm] + Formate [periplasm] → Formate [cytosol] + H+ [cytosol]. Formate transport via proton symport (uptake only, periplasm), encoded by ALW85_RS03555.
- Formate [cytosol] → Formate [periplasm]. Formate transport via diffusion (cytoplasm to periplasm), encoded by ALW85_RS03555.
- Sodium [cytosol] + H+ [periplasm] → H+ [cytosol] + Sodium [periplasm]. Sodium transport out via proton antiport (cytoplasm to periplasm), encoded by ALW85_RS03160.
- Calcium [extracellular space] ⇌ Calcium [periplasm]. Calcium (Ca+2) transport via diffusion (extracellular to periplasm) (EC 3.6.3.8), encoded by ALW85_RS13290 or ALW85_RS05345.
- Calcium [cytosol] + Sodium [periplasm] ⇌ Sodium [cytosol] + Calcium [periplasm]. Calcium / sodium antiporter (1:1), no gene assigned.
- H+ [periplasm] + Glycine betaine [periplasm] → Glycine betaine [cytosol] + H+ [cytosol]. Glycine betaine transport via proton symport (periplasm), encoded by ALW85_RS00550.
- 2 H+ [periplasm] + Orotate [periplasm] → 2 H+ [cytosol] + Orotate [cytosol]. Orotate transport via proton symport (2 H) (periplasm), encoded by ALW85_RS11180.
- Propionate (n-C3:0) [extracellular space] ⇌ Propionate (n-C3:0) [periplasm]. Propionate transport via diffusion, encoded by ALW85_RS13290 or ALW85_RS05345.
- H+ [periplasm] + Phosphate [periplasm] → H+ [cytosol] + Phosphate [cytosol]. Phosphate reversible transport via symport (periplasm), encoded by ALW85_RS08520.
- ATP [cytosol] + H2O [cytosol] + (2R,4S)-2-methyl-2,3,3,4-tetrahydroxytetrahydrofuran [periplasm] → ADP [cytosol] + H+ [cytosol] + (2R,4S)-2-methyl-2,3,3,4-tetrahydroxytetrahydrofuran [cytosol] + Phosphate [cytosol]. Autoinducer-2 ABC transporter, encoded by ALW85_RS05095.
- Bicarbonate [extracellular space] ⇌ Bicarbonate [periplasm]. Bicarbonate transport via diffusion (extracellular to periplasm), no gene assigned.
- Sodium [periplasm] + Bicarbonate [periplasm] → Bicarbonate [cytosol] + Sodium [cytosol]. Bicarbonate transport (Na/HCO3 cotransport periplasme), no gene assigned.
- Undecaprenyl-diphospho-N-acetylmuramoyl-(N-acetylglucosamine)-L-ala-D-glu-meso-2,6-diaminopimeloyl-D-ala-D-ala [extracellular space] ⇌ Undecaprenyl-diphospho-N-acetylmuramoyl-(N-acetylglucosamine)-L-ala-D-glu-meso-2,6-diaminopimeloyl-D-ala-D-ala [periplasm]. Uaagmda transport (periplasm), no gene assigned.
- Undecaprenyl-diphospho-N-acetylmuramoyl-(N-acetylglucosamine)-L-ala-D-glu-meso-2,6-diaminopimeloyl-D-ala-D-ala [periplasm] ⇌ Undecaprenyl-diphospho-N-acetylmuramoyl-(N-acetylglucosamine)-L-ala-D-glu-meso-2,6-diaminopimeloyl-D-ala-D-ala [cytosol]. Uaagmda transport (periplasm), no gene assigned.
- 2 Undecaprenyl-diphospho-N-acetylmuramoyl-(N-acetylglucosamine)-L-ala-D-glu-meso-2,6-diaminopimeloyl-D-ala-D-ala [cytosol] → 2 H+ [cytosol] + 2 Undecaprenyl diphosphate [cytosol] + Two linked disacharide pentapeptide murein units (uncrosslinked, middle of chain) [periplasm]. Murein polymerizing transglycosylase, encoded by ALW85_RS08500 or ALW85_RS12085.
- Undecaprenyl-diphospho-N-acetylmuramoyl-(N-acetylglucosamine)-L-ala-D-glu-meso-2,6-diaminopimeloyl-D-ala-D-ala [cytosol] + Two linked disacharide pentapeptide murein units (uncrosslinked, middle of chain) [periplasm] → H+ [cytosol] + Undecaprenyl diphosphate [cytosol] + Three linked disacharide pentapeptide murein units (uncrosslinked, middle of chain) [periplasm]. Murein polymerizing transglycosylase 2 (three linked units), encoded by ALW85_RS12085 or ALW85_RS08500.
- Methane [extracellular space] ⇌ Methane [periplasm]. Methane Transport(extracellular via diffusion), no gene assigned.
- O2 [periplasm] + Ubiquinol-8 [cytosol] + Methane [periplasm] → H2O [periplasm] + Ubiquinone-8 [cytosol] + Methanol [periplasm]. Methane oxidation, encoded by ALW85_RS04935 and ALW85_RS04940 and ALW85_RS04945 and ALW85_RS10745 and ALW85_RS10750 and ALW85_RS10755.
- Benzene [extracellular space] ⇌ Benzene [periplasm]. Benzene transport via diffusion extracellular to periplasm, no gene assigned.
- O2 [periplasm] + Ubiquinol-8 [cytosol] + Benzene [periplasm] → H2O [periplasm] + Ubiquinone-8 [cytosol] + Phenol [periplasm]. Benzene oxidation, encoded by ALW85_RS04935 and ALW85_RS04940 and ALW85_RS04945 and ALW85_RS10745 and ALW85_RS10750 and ALW85_RS10755.
- Phenol [periplasm] ⇌ Phenol [extracellular space]. Phenol transport via diffusion (extra-organism to periplasm), encoded by ALW85_RS13290 or ALW85_RS05345.
- O2 [periplasm] + Ubiquinol-8 [cytosol] + Phenol [periplasm] → H2O [periplasm] + Ubiquinone-8 [cytosol] + Hydroquinone [periplasm]. Phenol oxidation, encoded by ALW85_RS04935 and ALW85_RS04940 and ALW85_RS04945 and ALW85_RS10745 and ALW85_RS10750 and ALW85_RS10755.
- Hydroquinone [periplasm] ⇌ Hydroquinone [extracellular space]. Hydroquinone transport via diffusion (extra-organism to periplasm), no gene assigned.
- Toluene [extracellular space] ⇌ Toluene [periplasm]. Toluene outer membrane porin transport, encoded by ALW85_RS13290 or ALW85_RS05345.
- O2 [periplasm] + Ubiquinol-8 [cytosol] + Toluene [periplasm] → H2O [periplasm] + Ubiquinone-8 [cytosol] + Benzyl alcohol [periplasm]. Toluene monooxygenase, no gene assigned.
- O2 [periplasm] + Ubiquinol-8 [cytosol] + Benzyl alcohol [periplasm] → 2 H2O [periplasm] + Ubiquinone-8 [cytosol] + Benzaldehyde [periplasm]. Benzyl alcohol dehydrogenase amo, encoded by ALW85_RS04935 and ALW85_RS04940 and ALW85_RS04945 and ALW85_RS10745 and ALW85_RS10750 and ALW85_RS10755.
- Benzaldehyde [periplasm] ⇌ Benzaldehyde [extracellular space]. Benzaldehyde transport via diffusion (Extra-organism to periplasm), encoded by ALW85_RS13290 or ALW85_RS05345.
- Chlorobenzene [extracellular space] ⇌ Chlorobenzene [periplasm]. Chlorobenzene transport via diffusion (extracellular to periplasm), no gene assigned.
- O2 [periplasm] + Ubiquinol-8 [cytosol] + Chlorobenzene [periplasm] → H2O [periplasm] + Ubiquinone-8 [cytosol] + 4-Chlorophenol [periplasm]. Chlorobenzene oxidation, encoded by ALW85_RS10745 and ALW85_RS10750 and ALW85_RS10755 and ALW85_RS04940 and ALW85_RS04945 and ALW85_RS07390 and ALW85_RS04935.
- 4-Chlorophenol [extracellular space] ⇌ 4-Chlorophenol [periplasm]. Chlorophenol transport via diffusion (extracellular to periplasm), no gene assigned.
- Naphthalene [extracellular space] ⇌ Naphthalene [periplasm]. Naphthalene transport via diffusion (extracellular to periplasm), no gene assigned.
- O2 [periplasm] + Ubiquinol-8 [cytosol] + Naphthalene [periplasm] → H2O [periplasm] + Ubiquinone-8 [cytosol] + 2-Naphthol [periplasm]. Naphthalene oxidation, encoded by ALW85_RS10745 and ALW85_RS10750 and ALW85_RS10755 and ALW85_RS04940 and ALW85_RS04945 and ALW85_RS07390 and ALW85_RS04935.
- 2-Naphtol [extracellular space] ⇌ 2-Naphthol [periplasm]. 2-Naphthol transport via diffusion (extracellular to periplasm), no gene assigned.
- O2 [periplasm] + Ubiquinol-8 [cytosol] + Naphthalene [periplasm] → H2O [periplasm] + Ubiquinone-8 [cytosol] + 1-Naphthol [periplasm]. Naphthalene oxidation, encoded by ALW85_RS10745 and ALW85_RS10750 and ALW85_RS10755 and ALW85_RS04940 and ALW85_RS04945 and ALW85_RS07390 and ALW85_RS04935.
- 1-Naphtol [extracellular space] ⇌ 1-Naphthol [periplasm]. 1-Naphthol transport via diffusion (extracellular to periplasm), no gene assigned.
- 4 H+ [cytosol] + NADH [cytosol] + Ubiquinone-8 [cytosol] ⇌ NAD+ [cytosol] + Ubiquinol-8 [cytosol] + 3 H+ [periplasm]. NADH dehydrogenase (ubiquinone-8 & 3 protons) (periplasm) (EC 1.6.5.3), encoded by ALW85_RS09225 and ALW85_RS09240 and ALW85_RS09190 and ALW85_RS09230 and ALW85_RS09185 and ALW85_RS09205 and ALW85_RS09245 and ALW85_RS09210 and ALW85_RS09250 and ALW85_RS09200 and ALW85_RS09215 and ALW85_RS09195.
- ATP [cytosol] + L-Cysteine [cytosol] + H2O [cytosol] → ADP [cytosol] + H+ [cytosol] + Phosphate [cytosol] + L-Cysteine [periplasm]. L-cysteine export via ABC system (cytoplasm to periplasm) (EC 3.6.3.21), encoded by ALW85_RS00585 and ALW85_RS00830.
- ATP [cytosol] + H2O [cytosol] + L-Cysteine [periplasm] → ADP [cytosol] + L-Cysteine [cytosol] + H+ [cytosol] + Phosphate [cytosol]. L-cysteine uptake via ABC system (periplasm) (EC 3.6.3.21), encoded by ALW85_RS05620.
- ATP [cytosol] + H2O [cytosol] + Reduced glutathione [cytosol] → ADP [cytosol] + H+ [cytosol] + Phosphate [cytosol] + Reduced glutathione [periplasm]. Glutathione export via ABC system (cytoplasm to periplasm), encoded by ALW85_RS00830 and ALW85_RS00585.
- ATP [cytosol] + H2O [cytosol] + Reduced glutathione [periplasm] → ADP [cytosol] + H+ [cytosol] + Phosphate [cytosol] + Reduced glutathione [cytosol]. Reduced glutathione via ABC system (periplasm), encoded by ALW85_RS12935 and ALW85_RS12930.
- 4 H+ [cytosol] + Menaquinone 8 [cytosol] + NADH [cytosol] → Menaquinol 8 [cytosol] + NAD+ [cytosol] + 3 H+ [periplasm]. NADH dehydrogenase (menaquinone-8 & 3 protons) (periplasm) (EC 1.6.5.3), encoded by ALW85_RS09185 and ALW85_RS09190 and ALW85_RS09195 and ALW85_RS09200 and ALW85_RS09205 and ALW85_RS09210 and ALW85_RS09215 and ALW85_RS09220 and ALW85_RS09225 and ALW85_RS09230 and ALW85_RS09235 and ALW85_RS09240 and ALW85_RS09245 and ALW85_RS09250.
- 0.5 O2 [cytosol] + 2 H+ [cytosol] + Menaquinol 8 [cytosol] → H2O [cytosol] + Menaquinone 8 [cytosol] + 2 H+ [periplasm]. Cytochrome oxidase bd (menaquinol-8: 2 protons) (periplasm), encoded by ALW85_RS01985 and ALW85_RS00830.
- 0.5 O2 [cytosol] + 4 H+ [cytosol] + 2 Cytochrome c552 reduced [periplasm] → H2O [cytosol] + 2 H+ [periplasm] + 2 Cytochrome c552 oxidized [periplasm]. Cytochrome c552 oxidase, encoded by ALW85_RS05280 or (ALW85_RS05295 and ALW85_RS05300).
- Ubiquinol-8 [cytosol] + 2 Cytochrome c552 oxidized [periplasm] → Ubiquinone-8 [cytosol] + 2 H+ [periplasm] + 2 Cytochrome c552 reduced [periplasm]. CytCbc1 reductase using ubiquinol-8, encoded by ALW85_RS04225 and ALW85_RS04230.

Subsystem: Transport reactions